Pathway figure: NADPH oxidase 4 mediates TGFB1/Smad signaling pathway induced acute kidney injury in hypoxia
Paper: NADPH oxidase 4 mediates TGF-β1/Smad signaling pathway induced acute kidney injury in hypoxia. Sungkwon Cho, et al. PLoS One. 2019;14(7):e0219483. PMC6638919, F10
Automatic matches of the figure's words to Homo sapiens gene names (unchecked): SMAD2, SMAD4, NOX4

Caption: Hypoxia can induce the apoptosis of proximal tubular cells by increasing oxidative stress driven by TGF-β/Smad signaling-mediated Nox4 expression. Inhibition of Nox4 by either genetic knockdown of NOX4 or treatment with GKT137831 (a specific Nox1/4 inhibitor) attenuated hypoxia-induced proximal tubular cell apoptosis by reducing the phosphorylation of MAPKs (notably the p38 and JNK MAPK subfamily).
